Candidate Homo sapiens genes, from OCR of the figure and alias matching: S1PR1, GSK3B, SPHK2, BAX

Caption: Sphingolipid involvement in ethanol-induced apoptosis in the P7 mouse brain. This figure, which summarizes possible involvement of ceramide, sphingosine-1-phosphate (S1P), GM2 and GM1 in ethanol-induced apoptosis, is based on previous studies by us and others. Ceramide generated via enhanced de novo synthesis and SM hydrolysis inactivates PI3K/Akt pathway and activates GSK3β. Ceramide may also directly affect mitochondrial membrane permeability. Increases in GM2 and S1P may enhance apoptosis while exogenous GM1 shows neuroprotection. ROS generation and AMPK inhibition triggered by ethanol are likely to be linked to the altered sphingolipid metabolism during apoptosis. The coordinate action of sphingolipids in mitochondria may be crucial for the regulation of the ethanol-induced, mitochondria-mediated apoptotic pathway.
Paper: Involvement of Sphingolipids in Ethanol Neurotoxicity in the Developing Brain. Mariko Saito, et al. Brain Sci. 2013 Jun;3(2):670-703. PMC4061845, F2
Pathway figure: Sphingolipid involvement in ethanol-induced apoptosis in the P7 mouse brain
